Kinase: JAK2 (Janus kinase 2)
Organism: Homo sapiens
Source: PhosphoSitePlus kinase-substrate dataset
Notation: residue and position, then seven residues on each side, with modifiable residues in lower case

Substrates (28):
- PDK1 (pyruvate dehydrogenase kinase 1): Y243 ARRLCDLyyINSPEL (in vitro)
- PAK1 (p21 (RAC1) activated kinase 1): Y285 QGASGTVyTAMDVAT in Pkinase (in vivo and in vitro); Y153 tDksAEDyNssNALN (in vivo and in vitro); Y201 PEHtKsVyTRsVIEP (in vivo and in vitro)
- MAP3K5 (mitogen-activated protein kinase kinase kinase 5): Y718 IPERDSRySQPLHEE in Pkinase (in vivo and in vitro)
- STAP2 (signal transducing adaptor family member 2): Y250 PFLLDEDyEKVLGyV (in vivo); Y22 GVLPSHYyESFLEKK in PH (in vivo); Y322 GDGPAVDyENQDVAS (in vivo); Y310 LPNQEENyVTPIGDG (in vivo)
- GAB2 (GRB2 associated binding protein 2): Y643 tsDEKVDyVQVDKEK (in vivo and in vitro)
- CHEK2 (checkpoint kinase 2): Y156 EVGPKNSyIAYIEDH in FHA (in vivo and in vitro)
- MAPK1 (mitogen-activated protein kinase 1): Y187 HtGFLtEyVAtRWyr in Pkinase (in vivo)
- GRB2 (growth factor receptor bound protein 2): Y209 TGMFPRNyVtPVNrN (in vivo); Y52 DGFIPkNyIEMkPHP (in vivo); Y37 EECDQNWykAELNGk in SH3_1 (in vivo); Y7 _MEAIAkyDFkATAD in SH3_1 (in vivo)
- PRMT5 (protein arginine methyltransferase 5): Y307 FAKGyEDyLQsPLQP in PRMT5 (in vivo and in vitro); Y304 yELFAKGyEDyLQsP in PRMT5 (in vivo and in vitro); Y297 NRPPPNAyELFAKGy in PRMT5 (in vivo and in vitro)
- CCR2 (C-C motif chemokine receptor 2): Y139 ILLTIDRyLAIVHAV in 7tm_1 (in vivo)
- BECN1 (beclin 1): Y333 QRYRLVPyGNHsYLE in APG6 (in vivo)
- JAK2 (Janus kinase 2): Y570 VRREVGDyGQLHETE in PK_Tyr_Ser-Thr (in vivo and in vitro); S523 GVsDVPtsPTLQRPT (in vivo and in vitro); Y119 VLYRIRFyFPRWYCS in FERM_F1 (in vivo)
- BRD4 (bromodomain containing 4): Y98 kLNLPDyykIIKtPM in Bromodomain (in vivo and in vitro); Y97 VkLNLPDyykIIKtP in Bromodomain (in vivo and in vitro)
- PDHA1 (pyruvate dehydrogenase E1 subunit alpha 1): Y301 MsDPGVsyRtREEIQ in E1_dh (in vitro)
- TET2 (tet methylcytosine dioxygenase 2): Y1964 HETSEPTyLRFIKSL (in vivo and in vitro); Y1939 CEKYGPDyVPQKSHG (in vivo and in vitro)
- PBK (PDZ binding kinase): Y74 NPICNDHyRsVyQkR in Pkinase (in vivo and in vitro)
- GTF2I (general transcription factor IIi): Y248 EESEDPDyyQyNIQG (in vivo and in vitro)
- SOCS3 (suppressor of cytokine signaling 3): Y221 IREFLDQyDAPL___ (in vivo); Y204 VNGHLDSyEkVTQLP (in vivo)
- STAT3 (signal transducer and activator of transcription 3): Y705 DPGsAAPyLktKFIC (in vivo and in vitro)
- H3C1 (H3 clustered histone 1): Y41 GVkkPHryrPGtVAL in Histone (in vivo and in vitro)
- ARHGEF1 (Rho guanine nucleotide exchange factor 1): Y738 WDQEAQIyELVAQTV in PH_16 (in vivo and in vitro)
- PPDPF (pancreatic progenitor cell differentiation and proliferation factor): Y17 LVATHDyyRRRLGst (in vivo and in vitro); Y16 sLVATHDyyRRRLGs (in vivo and in vitro)
- KDM3A (lysine demethylase 3A): Y1101 PDLGPKMyNAyGLIT (in vivo)
- STAT5A (signal transducer and activator of transcription 5A): Y694 LAkAVDGyVkPQIkQ (in vivo)
- MAPK3 (mitogen-activated protein kinase 3): Y204 HtGFLtEyVAtRWyr in Pkinase (in vivo)
- EZH2 (enhancer of zeste 2 polycomb repressive complex 2 subunit): Y641 kNEFISEyCGEIISQ in SET (in vivo and in vitro)
- STAT1 (signal transducer and activator of transcription 1): Y701 DGPkGtGyIktELIs (in vivo and in vitro)
- PRLR (prolactin receptor): S349 YLDPDTDsGRGSCDs (in vivo)
